EC 3.6.3.3: Cd2+-exporting ATPase (BRENDA)
Reaction: ATP + H2O + Cd2+/in = ADP + phosphate + Cd2+/out
Class: Hydrolases > Acting on acid anhydrides > Acting on acid anhydrides to catalyse transmembrane movement of substances
Synonyms: ATP-coupled Cd(II) pump, CadA, Cadmium efflux ATPase, cadmium-efflux ATPase, cadmium-resistance ATPase, cadmium-transporting P1B-type ATPase, cation/proton antiporter proteins, heavy metal ATPase 3, heavy metal translocating P-type ATPase, HMA3, Hmtp, More, NTKII, ORF STM3576 gene product, PCA1, Pca1,aP1B-type ATPase, ZntA, zntA gene product